N-acetylmuramoyl-L-alanine amidase
EC 3.5.1.28
Class: Hydrolases > Acting on carbon-nitrogen bonds, other than peptide bonds > In linear amides
Systematic name: peptidoglycan amidohydrolase
Also called: acetylmuramyl-L-alanine amidase; N-acetylmuramyl-L-alanine amidase; N-acylmuramyl-L-alanine amidase; acetylmuramoyl-alanine amidase; N-acetylmuramic acid L-alanine amidase; acetylmuramyl-alanine amidase; N-acetylmuramylalanine amidase; murein hydrolase; N-acetylmuramoyl-L-alanine amidase type I; N-acetylmuramoyl-L-alanine amidase type II

Reaction
- Hydrolyses the link between N-acetylmuramoyl residues and L-amino acid residues in certain cell-wall glycopeptides

Reactions in KEGG
- N-Acetylmuramoyl-Ala + H2O <=> N-Acetylmuramate + L-Alanine (R04112)

Orthologs
- peptidoglycan recognition protein SB (PGRP-SB, K24096)
- N-acetylmuramoyl-L-alanine amidase (sle1, K22409)
- N-acetylmuramoyl-L-alanine amidase (xlyAB, K01447)
- peptidoglycan-recognition protein LB (PGRP-LB, K24076)
- N-acetyl-anhydromuramoyl-L-alanine amidase (ampD, K03806): E. coli ampD
- N-acetylmuramoyl-L-alanine amidase (amiABC, K01448): E. coli amiA, amiC, amiB
- N-acetylmuramoyl-L-alanine amidase (amiD, K11066): E. coli amiD
- bifunctional autolysin (atl, K13714)

History
- EC 3.5.1.28 created 1972 (EC 3.4.19.10 created 1992, incorporated 1997)

References
- Ghuysen JM et al. An improved technique for the preparation of Streptomyces peptidases and N-acetylmuramyl-l-alanine amidase active on bacterial wall peptidoglycans. Biochemistry 8:213-22 (1969) PMID:5777325
- Herbold DR and Glaser L. Interaction of N-acetylmuramic acid L-alanine amidase with cell wall polymers. J Biol Chem 250:7231-8 (1975) PMID:809432
- Herbold DR and Glaser L. Bacillus subtilis N-acetylmuramic acid L-alanine amidase. J Biol Chem 250:1676-82 (1975) PMID:803507
- Ward JB et al. Purification and characterization of two phage PBSX-induced lytic enzymes of Bacillus subtilis 168: an N-acetylmuramoyl-L-alanine amidase and an N-acetylmuramidase. J Gen Microbiol 128:1171-8 (1982) PMID:6126517
